Pathway: glycine biosynthesis
Organism: Streptococcus equi subsp. zooepidemicus (strain MGCS10565)

Class: Amino-acid biosynthesis

Sub-pathway: glycine from L-serine
Step 1 of 1: Serine hydroxymethyltransferase, gene glyA (Sez_1026), UniProt B4U313, EC 2.1.2.1
  (6R)-5,10-methylene-5,6,7,8-tetrahydrofolate + glycine + H2O = (6S)-5,6,7,8-tetrahydrofolate + L-serine [RHEA:15481]
  Cofactors: pyridoxal 5'-phosphate
  Location: Cytoplasm
  Evidence for the pathway: by sequence model
